Pathway figure: Network of driver pathways implicated in breast cancer metastasis (panels A–H)
Paper: Advances in genomic and pharmacokinetic profiling for clinical stratification of metastatic breast cancer. Zarlish Attique, et al. Discov Oncol. 2026 Dec;17(NA). PMC12799884, F5
Candidate Homo sapiens genes, from OCR of the figure and alias matching: AR, CDH1, RPS6

Caption: Network of driver pathways implicated in breast cancer metastasis (panels A–H). A Integration across panels. ROR1/2 (A) drive β-catenin–independent Wnt/PCP motility; AKT1, AR, and RPS6 (E–G, C) form a pro-growth/pro-survival axis downstream of RTKs and AR; RPS6–UPS–SMAD2/3/4 coupling (C–D–B) links translational control, proteolysis, and transcriptional reprogramming; I CDH1 loss (E-cadherin box) licenses EMT; p53 (H) serves as the central suppressive checkpoint that is frequently attenuated in metastatic progression. Key molecules emphasized in red boxes: ROR1/2, AKT1, AR, RPS6, PTEN, TP53, CDH1, UBC. AKT/PKB protein kinase B, AR androgen receptor, DAAM1 dishevelled-associated activator of morphogenesis 1, DVL dishevelled, EMT epithelial–mesenchymal transition, HSP90 heat shock protein 90, mTORC mechanistic target of rapamycin complex, PCP planar cell polarity, PI3K phosphoinositide 3-kinase, PTEN phosphatase and tensin homolog, RPS6 ribosomal protein S6, RTK receptor tyrosine kinase, S6K ribosomal S6 kinase, SMAD mothers against decapentaplegic homolog, TGF-β transforming growth factor-β, UPS ubiquitin–proteasome system
